# Belzupacap sarotalocan (USAN/INN)
KEGG drug D12365

Efficacy
- Antineoplastic

Targets
- Human papillomavirus major capsid protein L1
- Human papillomavirus minor capsid protein L2

Cross-references
- CAS: 2390462-37-8
- PubChem: 497620778
